Reaction catalysed:
- D-xylulose 5-phosphate + formaldehyde = dihydroxyacetone + D-glyceraldehyde 3-phosphate
Rhea reactions: D-xylulose 5-phosphate + formaldehyde = dihydroxyacetone + D-glyceraldehyde 3-phosphate (RHEA:24264)
Cofactors recorded on its proteins: Mg(2+) (2), Ca(2+) (2), Mn(2+) (2), Co(2+) (2), thiamine diphosphate (2)

Swiss-Prot proteins (2 in 2 organisms):
- Candida boidinii (Yeast): DAS1 (O93884)
- Pichia angusta (Yeast) (Hansenula polymorpha): DAS (P06834)

This is EC 2.2.1.3, formaldehyde transketolase.
Other names: DHAS; dihydroxyacetone synthase; glycerone synthase
Class: Transferases (EC 2.-.-.-) > Transferring aldehyde or ketonic groups (EC 2.2.-.-) > Transketolases and transaldolases (EC 2.2.1.-)
Comments:
- Also converts hydroxypyruvate and formaldehyde into glycerone and CO2.
- Not identical with EC 2.2.1.1.
